RPH3A (Homo sapiens): relations recorded in Comparative Toxicogenomics Database

RPH3A is affected by 4,4'-sulfonyldiphenol [PMID 31601247]; acrylamide [PMID 32763439]; aflatoxin B1 [PMID 27153756, 30157460]; all-trans-retinoic acid [PMID 23724009]; benzo[a]pyrene [PMID 27901495]; bis(2-ethylhexyl) phthalate [PMID 31163220]; bisphenol A [PMID 30816183, 31601247, 31715268, 32156529, 34947998]; fulvestrant [PMID 31601247]; lead(0) [PMID 28903495]; malathion [PMID 37047231].